(R)-miconazole(in) + ATP + H2O = (R)-miconazole(out) + ADP + phosphate + H(+)
Rhea reaction RHEA:61928

Left side:
- (R)-miconazole (inside): CHEBI:82894; formula C18H14Cl4N2O, charge 0; SMILES Clc1ccc(CO[C@@H](Cn2ccnc2)c2ccc(Cl)cc2Cl)c(Cl)c1
- ATP [ATP(4−)]: CHEBI:30616; formula C10H12N5O13P3, charge -4; SMILES Nc1ncnc2c1ncn2[C@@H]1O[C@H](COP(=O)([O-])OP(=O)([O-])OP(=O)([O-])[O-])[C@@H](O)[C@H]1O
- H2O [water]: CHEBI:15377; formula H2O, charge 0; SMILES O
Right side:
- (R)-miconazole (outside): CHEBI:82894; formula C18H14Cl4N2O, charge 0; SMILES Clc1ccc(CO[C@@H](Cn2ccnc2)c2ccc(Cl)cc2Cl)c(Cl)c1
- ADP [ADP(3−)]: CHEBI:456216; formula C10H12N5O10P2, charge -3; SMILES Nc1ncnc2c1ncn2[C@@H]1O[C@H](COP(=O)([O-])OP(=O)([O-])[O-])[C@@H](O)[C@H]1O
- phosphate [hydrogenphosphate]: CHEBI:43474; formula HO4P, charge -2; SMILES O=P([O-])([O-])O
- H(+) [hydron]: CHEBI:15378; formula H, charge 1; SMILES [H+]
Reaction SMILES (left to right): ClC1=CC=C(CO[C@@H](CN2C=CN=C2)C2=C(Cl)C=C(Cl)C=C2)C(Cl)=C1.NC1=NC=NC2=C1N=CN2[C@@H]1O[C@H](COP(=O)([O-])OP(=O)([O-])OP(=O)([O-])[O-])[C@@H](O)[C@H]1O.[H]O[H]>>ClC1=CC=C(CO[C@@H](CN2C=CN=C2)C2=C(Cl)C=C(Cl)C=C2)C(Cl)=C1.NC1=NC=NC2=C1N=CN2[C@@H]1O[C@H](COP(=O)([O-])OP(=O)([O-])[O-])[C@@H](O)[C@H]1O.O=P([O-])([O-])O.[H+]
Status: approved, transport across a membrane, chemically balanced.

Enzymes curated in Swiss-Prot (7 proteins, 5 organisms):
- Trichophyton rubrum (strain ATCC MYA-4607 / CBS 118892) (Athlete's foot fungus): MDR3, ABC multidrug transporter MDR3 (F2SG60; physiological direction left-to-right; experimental; PMID:31501141); MDR1, ABC multidrug transporter MDR1 (F2SHL1; physiological direction left-to-right; experimental; PMID:31501141)
- Aspergillus oryzae (strain ATCC 42149 / RIB 40) (Yellow koji mold): atrA, ABC multidrug transporter atrA (Q2TXA7; physiological direction left-to-right; curator inference; PMID:30011258); atrG, ABC multidrug transporter atrG (Q2U0M6; physiological direction left-to-right; curator inference; PMID:30011258)
- Trichophyton equinum (strain ATCC MYA-4606 / CBS 127.97) (Horse ringworm fungus): MDR1, ABC multidrug transporter MDR1 (F2PLH2; physiological direction left-to-right; by similarity)
- Trichophyton interdigitale (strain MR816): MDR1, ABC multidrug transporter MDR1 (A0A059J0G5; physiological direction left-to-right; by similarity)
- Trichophyton tonsurans (strain CBS 112818) (Scalp ringworm fungus): MDR1, ABC multidrug transporter MDR1 (F2RSQ6; physiological direction left-to-right; by similarity)

Literature: PMID:31501141
